Reactions of EC class 2.1.1 outside named pathways (BKMS-react) (part 5 of 6)

525. S-adenosyl-L-methionine + [Sul7d-chromatin-protein] L-lysine = S-adenosyl-L-homocysteine + [Sul7d-chromatin-protein] N6-methyl-L-lysine
   enzyme: archaeal lysine methyltransferase 4 (EC 2.1.1.B112)
   note: natural substrates
   ids: BRENDA BS425028
526. S-adenosyl-L-methionine + [peptide chain release factor 1]-L-glutamine = S-adenosyl-L-homocysteine + [peptide chain release factor 1]-N5-methyl-L-glutamine
   enzyme: peptide chain release factor N5-glutamine methyltransferase (EC 2.1.1.297)
   note: natural substrates, generic, protein
   ids: BRENDA BS427532
527. S-adenosyl-L-methionine + [peptide chain release factor 2]-L-glutamine = S-adenosyl-L-homocysteine + [peptide chain release factor 2]-N5-methyl-L-glutamine
   enzyme: peptide chain release factor N5-glutamine methyltransferase (EC 2.1.1.297)
   note: natural substrates, generic, protein
   ids: BRENDA BS427533
528. S-adenosyl-L-methionine + adenine37 in tRNA = S-adenosyl-L-homocysteine + 2-methyladenine37 in tRNA
   enzyme: tRNA (adenine37)-methyltransferase (EC 2.1.1.B122)
   note: natural substrates, generic, nucleotide
   ids: BRENDA BR53137
529. S-adenosyl-L-methionine + [trehalose-6-phosphate synthase]-L-cysteine = S-adenosyl-L-homocysteine + [trehalose-6-phosphate synthase]-S-methyl-L-cysteine
   enzyme: [trehalose-6-phosphate synthase]-L-cysteine S-methyltransferase (EC 2.1.1.318)
   note: natural substrates, protein
   ids: BRENDA BR51222
530. S-adenosyl-L-methionine + cytidine56 in elongator tRNAMet = S-adenosyl-L-homocysteine + 2'-O-methylcytidine56 in elongator tRNAMet
   enzyme: tRNA (cytidine56-2'-O)-methyltransferase (EC 2.1.1.206)
   note: natural substrates, generic, nucleotide
   ids: BRENDA BS430681
531. S-adenosyl-L-methionine + cytidine56 in initiator tRNAMet = S-adenosyl-L-homocysteine + 2'-O-methylcytidine56 in initiator tRNAMet
   enzyme: tRNA (cytidine56-2'-O)-methyltransferase (EC 2.1.1.206)
   note: natural substrates, generic, nucleotide
   ids: BRENDA BS430682
532. S-adenosyl-L-methionine + cytidine56 in tRNALeu(UAG) = S-adenosyl-L-homocysteine + 2'-O-methylcytidine56 in tRNALeu(UAG)
   enzyme: tRNA (cytidine56-2'-O)-methyltransferase (EC 2.1.1.206)
   note: natural substrates, generic, nucleotide
   ids: BRENDA BS430683
533. 2 S-adenosyl-L-methionine + guanine26 in tRNALeu(UAG) = 2 S-adenosyl-L-homocysteine + N2-dimethylguanine26 in tRNALeu(UAG)
   enzyme: tRNA (guanine26-N2)-dimethyltransferase (EC 2.1.1.216)
   note: natural substrates, generic, nucleotide
   ids: BRENDA BS429650
534. S-adenosyl-L-methionine + 7-[(3S)-3-amino-3-carboxypropyl]wyosine72 in tRNA = S-adenosyl-L-homocysteine + wybutosine72 in tRNAPhe
   enzyme: tRNAPhe [7-(3-amino-3-carboxypropyl)wyosine37-O]-methyltransferase (EC 2.1.1.290)
   note: natural substrates, generic
   ids: BRENDA BS425024
535. S-adenosyl-L-methionine + acid trehalase D-aspartate = S-adenosyl-L-homocysteine + acid trehalase D-aspartate methyl ester
   enzyme: protein-L-isoaspartate(D-aspartate) O-methyltransferase (EC 2.1.1.77)
   note: natural substrates
   ids: BRENDA BS432928
536. S-adenosyl-L-methionine + chemotaxis receptors McpS L-glutamate = S-adenosyl-L-homocysteine + chemotaxis receptors McpS L-glutamate methyl ester
   enzyme: protein-glutamate O-methyltransferase (EC 2.1.1.80)
   note: natural substrates
   ids: BRENDA BS432933
537. S-adenosyl-L-methionine + chemotaxis receptors McpT L-glutamate = S-adenosyl-L-homocysteine + chemotaxis receptors McpT L-glutamate methyl ester
   enzyme: protein-glutamate O-methyltransferase (EC 2.1.1.80)
   note: natural substrates
   ids: BRENDA BS432934
538. S-adenosyl-L-methionine + histone H4 D-aspartate = S-adenosyl-L-homocysteine + histone H4 D-aspartate methyl ester
   enzyme: protein-L-isoaspartate(D-aspartate) O-methyltransferase (EC 2.1.1.77)
   note: natural substrates
   ids: BRENDA BS432939
539. S-adenosyl-L-methionine + methyl-accepting chemotaxis protein B L-glutamate = S-adenosyl-L-homocysteine + methyl-accepting chemotaxis protein B L-glutamate methyl ester
   enzyme: protein-glutamate O-methyltransferase (EC 2.1.1.80)
   note: natural substrates
   ids: BRENDA BS432941
540. S-adenosyl-L-methionine + plant RNA helicase 75 L-isoaspartate = S-adenosyl-L-homocysteine + plant RNA helicase 75 L-isoaspartate alpha-methyl ester
   enzyme: protein-L-isoaspartate(D-aspartate) O-methyltransferase (EC 2.1.1.77)
   note: natural substrates, generic
   ids: BRENDA BS432942
541. S-adenosyl-L-methionine + Ras protein C-terminal S-farnesyl-L-cysteine = S-adenosyl-L-homocysteine + Ras protein C-terminal S-farnesyl-L-cysteine methyl ester
   enzyme: protein-S-isoprenylcysteine O-methyltransferase (EC 2.1.1.100)
   note: natural substrates
   ids: BRENDA BS432945
542. S-adenosyl-L-methionine + yeast a-factor mating pheromone C-terminal S-farnesyl-L-cysteine = S-adenosyl-L-homocysteine + yeast a-factor mating pheromone C-terminal S-farnesyl-L-cysteine methyl ester
   enzyme: protein-S-isoprenylcysteine O-methyltransferase (EC 2.1.1.100)
   note: natural substrates
   ids: BRENDA BS432949
543. 2 S-adenosyl-L-methionine + [SmD3 protein]-L-arginine = 2 S-adenosyl-L-homocysteine + [SmD3 protein]-Nomega,Nomega'-dimethyl-L-arginine
   enzyme: type II protein arginine methyltransferase (EC 2.1.1.320)
   note: natural substrates
   ids: BRENDA BS433147
544. 2 S-adenosyl-L-methionine + [splicing factor SF3B2]-L-arginine = 2 S-adenosyl-L-homocysteine + [splicing factor SF3B2]-Nomega,Nomega'-dimethyl-L-arginine
   enzyme: type II protein arginine methyltransferase (EC 2.1.1.320)
   note: natural substrates
   ids: BRENDA BS433148
545. S-adenosyl-L-methionine + cytidine34 in tRNALeuCAA = S-adenosyl-L-homocysteine + 2'-O-methylcytidine34 in tRNALeuCAA
   enzyme: tRNA (cytidine34-2'-O)-methyltransferase (EC 2.1.1.207)
   note: natural substrates, generic
   ids: BRENDA BS434750
546. S-adenosyl-L-methionine + cytidine34 in tRNALeuUAA = S-adenosyl-L-homocysteine + 2'-O-methylcytidine34 in tRNALeuUAA
   enzyme: tRNA (cytidine34-2'-O)-methyltransferase (EC 2.1.1.207)
   note: natural substrates, generic
   ids: BRENDA BS434751
547. S-adenosyl-L-methionine + nucleoside32 in tRNA = S-adenosyl-L-homocysteine + 2'-O-methylnucleoside32 in tRNA
   enzyme: tRNA (cytidine32/uridine32-2'-O)-methyltransferase (EC 2.1.1.200)
   note: natural substrates, generic
   ids: BRENDA BS434792
548. S-adenosyl-L-methionine + cytosine34 in tRNALeu precursor = S-adenosyl-L-homocysteine + 5-methylcytosine34 in tRNALeu precursor
   enzyme: multisite-specific tRNA:(cytosine-C5)-methyltransferase (EC 2.1.1.202)
   note: natural substrates, generic
   ids: BRENDA BS434752
549. S-adenosyl-L-methionine + cytosine38 in tRNAAsp precursor = S-adenosyl-L-homocysteine + 5-methylcytosine38 in tRNAAsp precursor
   enzyme: tRNA (cytosine38-C5)-methyltransferase (EC 2.1.1.204)
   note: natural substrates, generic
   ids: BRENDA BS434753
550. S-adenosyl-L-methionine + cytosine38 in tRNAAsp(GTC) = S-adenosyl-L-homocysteine + 5-methylcytosine38 in tRNAAsp(GTC)
   enzyme: tRNA (cytosine38-C5)-methyltransferase (EC 2.1.1.204)
   note: natural substrates, generic
   ids: BRENDA BS434754
551. S-adenosyl-L-methionine + cytosine38 in tRNAAspGTC = S-adenosyl-L-homocysteine + 5-methylcytosine38 in tRNAAspGTC
   enzyme: tRNA (cytosine38-C5)-methyltransferase (EC 2.1.1.204)
   note: natural substrates, generic
   ids: BRENDA BS434755
552. S-adenosyl-L-methionine + cytosine38 in tRNAGly precursor = S-adenosyl-L-homocysteine + 5-methylcytosine38 in tRNAGly precursor
   enzyme: tRNA (cytosine38-C5)-methyltransferase (EC 2.1.1.204)
   note: natural substrates, generic
   ids: BRENDA BS434756
553. S-adenosyl-L-methionine + cytosine38 in tRNAGly(GCC) = S-adenosyl-L-homocysteine + 5-methylcytosine38 in tRNAGly(GCC)
   enzyme: tRNA (cytosine38-C5)-methyltransferase (EC 2.1.1.204)
   note: natural substrates, generic
   ids: BRENDA BS434757
554. S-adenosyl-L-methionine + cytosine38 in tRNAGlyGCC = S-adenosyl-L-homocysteine + 5-methylcytosine38 in tRNAGlyGCC
   enzyme: tRNA (cytosine38-C5)-methyltransferase (EC 2.1.1.204)
   note: natural substrates, generic
   ids: BRENDA BS434758
555. S-adenosyl-L-methionine + cytosine38 in tRNAVal precursor = S-adenosyl-L-homocysteine + 5-methylcytosine38 in tRNAVal precursor
   enzyme: tRNA (cytosine38-C5)-methyltransferase (EC 2.1.1.204)
   note: natural substrates, generic
   ids: BRENDA BS434759
556. S-adenosyl-L-methionine + cytosine38 in tRNAValAAC = S-adenosyl-L-homocysteine + 5-methylcytosine38 in tRNAValAAC
   enzyme: tRNA (cytosine38-C5)-methyltransferase (EC 2.1.1.204)
   note: natural substrates, generic
   ids: BRENDA BS434760
557. S-adenosyl-L-methionine + cytosine40 in tRNAGly precursor = S-adenosyl-L-homocysteine + 5-methylcytosine40 in tRNAGly precursor
   enzyme: multisite-specific tRNA:(cytosine-C5)-methyltransferase (EC 2.1.1.202)
   note: natural substrates, generic
   ids: BRENDA BS434761
558. S-adenosyl-L-methionine + cytosine48 in tRNAAsp precursor = S-adenosyl-L-homocysteine + 5-methylcytosine48 in tRNAAsp precursor
   enzyme: multisite-specific tRNA:(cytosine-C5)-methyltransferase (EC 2.1.1.202)
   note: natural substrates, generic
   ids: BRENDA BS434762
559. S-adenosyl-L-methionine + cytosine48 in tRNAAspGTC = S-adenosyl-L-homocysteine + 5-methylcytosine48 in tRNAAspGTC
   enzyme: multisite-specific tRNA:(cytosine-C5)-methyltransferase (EC 2.1.1.202)
   note: natural substrates, generic
   ids: BRENDA BS434763
560. S-adenosyl-L-methionine + cytosine48 in tRNAGly precursor = S-adenosyl-L-homocysteine + 5-methylcytosine48 in tRNAGly precursor
   enzyme: multisite-specific tRNA:(cytosine-C5)-methyltransferase (EC 2.1.1.202)
   note: natural substrates, generic
   ids: BRENDA BS434764
561. S-adenosyl-L-methionine + cytosine48 in tRNAGlyGCC = S-adenosyl-L-homocysteine + 5-methylcytosine48 in tRNAGlyGCC
   enzyme: multisite-specific tRNA:(cytosine-C5)-methyltransferase (EC 2.1.1.202)
   note: natural substrates, generic
   ids: BRENDA BS434765
562. S-adenosyl-L-methionine + cytosine48 in tRNAHis = S-adenosyl-L-homocysteine + 5-methylcytosine48 in tRNAHis
   enzyme: multisite-specific tRNA:(cytosine-C5)-methyltransferase (EC 2.1.1.202)
   note: natural substrates, generic
   ids: BRENDA BS434766
563. S-adenosyl-L-methionine + cytosine48 in tRNALeuCAA = S-adenosyl-L-homocysteine + 5-methylcytosine48 in tRNALeuCAA
   enzyme: multisite-specific tRNA:(cytosine-C5)-methyltransferase (EC 2.1.1.202)
   note: natural substrates, generic
   ids: BRENDA BS434767
564. S-adenosyl-L-methionine + cytosine49 in tRNAasp precursor = S-adenosyl-L-homocysteine + 5-methylcytosine49 in tRNAAsp precursor
   enzyme: multisite-specific tRNA:(cytosine-C5)-methyltransferase (EC 2.1.1.202)
   note: natural substrates, generic
   ids: BRENDA BS434768
565. S-adenosyl-L-methionine + cytosine49 in tRNAAspGTC = S-adenosyl-L-homocysteine + 5-methylcytosine49 in tRNAAspGTC
   enzyme: multisite-specific tRNA:(cytosine-C5)-methyltransferase (EC 2.1.1.202)
   note: natural substrates, generic
   ids: BRENDA BS434769
566. S-adenosyl-L-methionine + cytosine49 in tRNAGly precursor = S-adenosyl-L-homocysteine + 5-methylcytosine49 in tRNAGly precursor
   enzyme: multisite-specific tRNA:(cytosine-C5)-methyltransferase (EC 2.1.1.202)
   note: natural substrates, generic
   ids: BRENDA BS434770
567. S-adenosyl-L-methionine + cytosine49 in tRNAGlyGCC = S-adenosyl-L-homocysteine + 5-methylcytosine49 in tRNAGlyGCC
   enzyme: multisite-specific tRNA:(cytosine-C5)-methyltransferase (EC 2.1.1.202)
   note: natural substrates, generic
   ids: BRENDA BS434771
568. S-adenosyl-L-methionine + cytosine49 in tRNALeuCAA = S-adenosyl-L-homocysteine + 5-methylcytosine49 in tRNALeuCAA
   enzyme: multisite-specific tRNA:(cytosine-C5)-methyltransferase (EC 2.1.1.202)
   note: natural substrates, generic
   ids: BRENDA BS434772
569. S-adenosyl-L-methionine + cytosine50 in tRNAAspGTC = S-adenosyl-L-homocysteine + 5-methylcytosine50 in tRNAAspGTC
   enzyme: multisite-specific tRNA:(cytosine-C5)-methyltransferase (EC 2.1.1.202)
   note: natural substrates, generic
   ids: BRENDA BS434773
570. S-adenosyl-L-methionine + cytosine50 in tRNAGly precursor = S-adenosyl-L-homocysteine + 5-methylcytosine50 in tRNAGly precursor
   enzyme: multisite-specific tRNA:(cytosine-C5)-methyltransferase (EC 2.1.1.202)
   note: natural substrates, generic
   ids: BRENDA BS434774
571. S-adenosyl-L-methionine + cytosine50 in tRNAGlyGCC = S-adenosyl-L-homocysteine + 5-methylcytosine50 in tRNAGlyGCC
   enzyme: multisite-specific tRNA:(cytosine-C5)-methyltransferase (EC 2.1.1.202)
   note: natural substrates, generic
   ids: BRENDA BS434775
572. S-adenosyl-L-methionine + cytosine50 in tRNAHis = S-adenosyl-L-homocysteine + 5-methylcytosine50 in tRNAHis
   enzyme: multisite-specific tRNA:(cytosine-C5)-methyltransferase (EC 2.1.1.202)
   note: natural substrates, generic
   ids: BRENDA BS434776
573. S-adenosyl-L-methionine + cytosine50 in tRNALeuCAA = S-adenosyl-L-homocysteine + 5-methylcytosine50 in tRNALeuCAA
   enzyme: multisite-specific tRNA:(cytosine-C5)-methyltransferase (EC 2.1.1.202)
   note: natural substrates, generic
   ids: BRENDA BS434777
574. S-adenosyl-L-methionine + O9a antigenic polysaccharide = S-adenosyl-L-homocysteine + methylated O9a antigenic polysaccharide
   enzyme: 3-O-phospho-polymannosyl GlcNAc-diphospho-ditrans,octacis-undecaprenol 3-phospho-methyltransferase (EC 2.1.1.294)
   note: natural substrates, generic
   ids: BRENDA BS434793
575. 3 S-adenosyl-L-methionine + N-terminal-PPKRIA-[RCC1] = 3 S-adenosyl-L-homocysteine + N-terminal-trimethyl-PPKRIA-[RCC1]
   enzyme: protein N-terminal methyltransferase (EC 2.1.1.244)
   note: natural substrates
   ids: BRENDA BS435080
576. S-adenosyl-L-methionine + adenine58 in tRNA3Lys = S-adenosyl-L-homocysteine + N1-methyladenine58 in tRNA3Lys
   enzyme: tRNA (adenine58-N1)-methyltransferase (EC 2.1.1.220)
   note: natural substrates, generic
   ids: BRENDA BS434742
577. S-adenosyl-L-methionine + guanine37 in tRNAIleUaU = S-adenosyl-L-homocysteine + N1-methylguanine37 in tRNAIleUaU
   enzyme: tRNA (guanine37-N1)-methyltransferase (EC 2.1.1.228)
   note: natural substrates, generic
   ids: BRENDA BS434780
578. S-adenosyl-L-methionine + guanine9 in tRNACysGCA = S-adenosyl-L-homocysteine + N1-methylguanine9 in tRNACysGCA
   enzyme: tRNA (guanine9-N1)-methyltransferase (EC 2.1.1.221)
   note: natural substrates, generic
   ids: BRENDA BS434781
579. S-adenosyl-L-methionine + guanine9 in tRNAGly = S-adenosyl-L-homocysteine + N1-methylguanine9 in tRNAGly
   enzyme: tRNA (guanine9-N1)-methyltransferase (EC 2.1.1.221)
   note: natural substrates, generic
   ids: BRENDA BS434784
580. S-adenosyl-L-methionine + guanine9 in tRNAGlyCCC = S-adenosyl-L-homocysteine + N1-methylguanine9 in tRNAGlyCCC
   enzyme: tRNA (guanine9-N1)-methyltransferase (EC 2.1.1.221)
   note: natural substrates, generic
   ids: BRENDA BS434782
581. S-adenosyl-L-methionine + guanine9 in tRNAGlyGCC = S-adenosyl-L-homocysteine + N1-methylguanine9 in tRNAGlyGCC
   enzyme: tRNA (guanine9-N1)-methyltransferase (EC 2.1.1.221)
   note: natural substrates, generic
   ids: BRENDA BS434783
582. S-adenosyl-L-methionine + guanine9 in tRNALeuCAA = S-adenosyl-L-homocysteine + N1-methylguanine9 in tRNALeuCAA
   enzyme: tRNA (guanine9-N1)-methyltransferase (EC 2.1.1.221)
   note: natural substrates, generic
   ids: BRENDA BS434785
583. S-adenosyl-L-methionine + guanine9 in tRNALeuGAG = S-adenosyl-L-homocysteine + N1-methylguanine9 in tRNALeuGAG
   enzyme: tRNA (guanine9-N1)-methyltransferase (EC 2.1.1.221)
   note: natural substrates, generic
   ids: BRENDA BS434786
584. S-adenosyl-L-methionine + guanine9 in tRNALysCUU = S-adenosyl-L-homocysteine + N1-methylguanine9 in tRNALysCUU
   enzyme: tRNA (guanine9-N1)-methyltransferase (EC 2.1.1.221)
   note: natural substrates, generic
   ids: BRENDA BS434787
585. S-adenosyl-L-methionine + guanine9 in tRNAThrAGU = S-adenosyl-L-homocysteine + N1-methylguanine9 in tRNAThrAGU
   enzyme: tRNA (guanine9-N1)-methyltransferase (EC 2.1.1.221)
   note: natural substrates, generic
   ids: BRENDA BS434788
586. S-adenosyl-L-methionine + guanine9 in tRNAThrCGU = S-adenosyl-L-homocysteine + N1-methylguanine9 in tRNAThrCGU
   enzyme: tRNA (guanine9-N1)-methyltransferase (EC 2.1.1.221)
   note: natural substrates, generic
   ids: BRENDA BS434789
587. S-adenosyl-L-methionine + guanine9 in tRNAValUAC = S-adenosyl-L-homocysteine + N1-methylguanine9 in tRNAValUAC
   enzyme: tRNA (guanine9-N1)-methyltransferase (EC 2.1.1.221)
   note: natural substrates, generic
   ids: BRENDA BS434790
588. 4 S-adenosyl-L-methionine + guanine26 in prolongator tRNAMet = 4 S-adenosyl-L-homocysteine + N2-dimethylguanine26 in prolongator tRNAMet
   enzyme: tRNA (guanine26-N2)-dimethyltransferase (EC 2.1.1.216)
   note: natural substrates, generic
   ids: BRENDA BS434552
589. 4 S-adenosyl-L-methionine + guanine26 in tRNALeuCAA = 4 S-adenosyl-L-homocysteine + N2-dimethylguanine26 in tRNALeuCAA
   enzyme: tRNA (guanine26-N2)-dimethyltransferase (EC 2.1.1.216)
   note: natural substrates, generic
   ids: BRENDA BS434553
590. 4 S-adenosyl-L-methionine + guanine26 in tRNALeuTAG = 4 S-adenosyl-L-homocysteine + N2-dimethylguanine26 in tRNALeuTAG
   enzyme: tRNA (guanine26-N2)-dimethyltransferase (EC 2.1.1.216)
   note: natural substrates, generic
   ids: BRENDA BS434554
591. 4 S-adenosyl-L-methionine + guanine26 in tRNASerUCA = 4 S-adenosyl-L-homocysteine + N2-dimethylguanine26 in tRNASerUCA
   enzyme: tRNA (guanine26-N2)-dimethyltransferase (EC 2.1.1.216)
   note: natural substrates, generic
   ids: BRENDA BS434555
592. S-adenosyl-L-methionine + [phosphatase 2A protein]-leucine309 = S-adenosyl-L-homocysteine + [phosphatase 2A protein]-leucine309 methyl ester
   enzyme: [phosphatase 2A protein]-leucine-carboxy methyltransferase (EC 2.1.1.233)
   note: natural substrates, generic
   ids: BRENDA BS434795
593. S-adenosyl-L-methionine + 12-ethyl-8-propyl-3-vinylbacteriochlorophyllide c = S-adenosyl-L-homocysteine + 12-ethyl-8-isobutyl-3-vinylbacteriochlorophyllide c
   enzyme: bacteriochlorophyllide d C-82-methyltransferase (EC 2.1.1.332)
   note: natural substrates
   ids: BRENDA BS438444
594. S-adenosyl-L-methionine + 8,12-diethyl-3-vinylbacteriochlorophyllide c = S-adenosyl-L-homocysteine + 12-ethyl-8-propyl-3-vinylbacteriochlorophyllide c
   enzyme: bacteriochlorophyllide d C-82-methyltransferase (EC 2.1.1.332)
   note: natural substrates
   ids: BRENDA BS438448
595. S-adenosyl-L-methionine + 8-ethyl-12-methyl-3-vinylbacteriochlorophyllide c = S-adenosyl-L-homocysteine + 8,12-diethyl-3-vinylbacteriochlorophyllide c
   enzyme: bacteriochlorophyllide d C-121-methyltransferase (EC 2.1.1.331)
   note: natural substrates
   ids: BRENDA BS438450
596. S-adenosyl-L-methionine + 8-ethyl-12-methyl-bacteriochlorophyllide = S-adenosyl-L-homocysteine + 8-ethyl-12-methylbacteriochlorophyllide c
   enzyme: bacteriochlorophyllide d C-20 methyltransferase (EC 2.1.1.333)
   note: natural substrates
   ids: BRENDA BS438452
597. S-adenosyl-L-methionine + 3,4-dihydroxy-5-hexaprenylbenzoate = S-adenosyl-L-homocysteine + 3-methoxy-4-hydroxy-5-hexaprenylbenzoate
   enzyme: polyprenyldihydroxybenzoate methyltransferase (EC 2.1.1.114)
   note: natural substrates
   ids: BRENDA BS319606
598. S-adenosyl-L-methionine + adenine in MAT2A hairpin 1 = S-adenosyl-L-homocysteine + N6-methyladenine in MAT2A hairpin 1
   enzyme: U6 snRNA m6A methyltransferase (EC 2.1.1.346)
   note: natural substrates, generic
   ids: BRENDA BS442551
599. S-adenosyl-L-methionine + adenine in U6 lncRNA = S-adenosyl-L-homocysteine + N6-methyladenine in U6 lncRNA
   enzyme: U6 snRNA m6A methyltransferase (EC 2.1.1.346)
   note: natural substrates, generic
   ids: BRENDA BS442553
600. S-adenosyl-L-methionine + adenine in U6 ncRNA = S-adenosyl-L-homocysteine + N6-methyladenine in U6 ncRNA
   enzyme: U6 snRNA m6A methyltransferase (EC 2.1.1.346)
   note: natural substrates, generic
   ids: BRENDA BS442554
601. S-adenosyl-L-methionine + adenine in U6 pre-mRNA = S-adenosyl-L-homocysteine + N6-methyladenine in U6 pre-mRNA
   enzyme: U6 snRNA m6A methyltransferase (EC 2.1.1.346)
   note: natural substrates, generic
   ids: BRENDA BS442555
602. S-adenosyl-L-methionine + magnesium mesoporphyrin = S-adenosyl-L-homocysteine + magnesium mesoporphyrin monomethyl ester
   enzyme: magnesium protoporphyrin IX methyltransferase (EC 2.1.1.11)
   note: natural substrates
   ids: BRENDA BS319595
603. S-adenosyl-L-methionine + [protein phosphatase 4 catalytic subunit]-leucine = S-adenosyl-L-homocysteine + [protein phosphatase 4 catalytic subunit]-leucine methyl ester
   enzyme: [phosphatase 2A protein]-leucine-carboxy methyltransferase (EC 2.1.1.233)
   note: natural substrates
   ids: BRENDA BS446345
604. S-adenosyl-L-methionine + [protein phosphatase 6 catalytic subunit]-leucine = S-adenosyl-L-homocysteine + [protein phosphatase 6 catalytic subunit]-leucine methyl ester
   enzyme: [phosphatase 2A protein]-leucine-carboxy methyltransferase (EC 2.1.1.233)
   note: natural substrates
   ids: BRENDA BS446346
605. S-adenosyl-L-methionine + [histone H3.3]-L-lysine27 = S-adenosyl-L-homocysteine + [histone H3.3]-N6-methyl-L-lysine27
   enzyme: [histone H3]-lysine27 N-trimethyltransferase (EC 2.1.1.356); [histone H3]-lysine27 N-methyltransferase (EC 2.1.1.369)
   note: natural substrates
   ids: BRENDA BS448920
606. S-adenosyl-L-methionine + [p53]-L-lysine382 = S-adenosyl-L-homocysteine + [p53]-N6-methyl-L-lysine382
   enzyme: [histone H4]-lysine20 N-methyltransferase (EC 2.1.1.361)
   note: natural substrates
   ids: BRENDA BS448933
607. guanine1145 in 16S rRNA + S-adenosyl-L-methionine = 2'-O-methylguanine1145 in 16S rRNA + S-adenosyl-L-homocysteine
   enzyme: 16S rRNA (guanine1145-2'-O)-methyltransferase (EC 2.1.1.B125)
   note: natural substrates, generic
   ids: BRENDA BR53140
608. S-adenosyl-L-methionine + guanine1370 in 16S rRNA = 2'-O-methylguanine1370 in 16S rRNA + H+ + S-adenosyl-L-homocysteine
   enzyme: 16S rRNA (guanine1370-2'-O)-methyltransferase (EC 2.1.1.B124)
   note: natural substrates, generic
   ids: BRENDA BR53139
609. S-adenosyl-L-methionine + uridine1369 in 16S rRNA = S-adenosyl-L-homocysteine + 2'-O-methyluridine1369 in 16S rRNA
   enzyme: 16S rRNA (uridine1369-2'-O)-methyltransferase (EC 2.1.1.B123)
   note: natural substrates, generic
   ids: BRENDA BR53138
610. S-adenosyl-L-methionine + 2'-O-methylguanine26 in elongator tRNAMet = S-adenosyl-L-homocysteine + 2'-O-dimethylguanine26 in elongator tRNAMet
   enzyme: tRNA (guanine26-N2)-dimethyltransferase (EC 2.1.1.216)
   note: natural substrates, generic
   ids: BRENDA BS454482
611. S-adenosyl-L-methionine + 2'-O-methylguanine26 in initiator tRNAMet = S-adenosyl-L-homocysteine + 2'-O-dimethylguanine26 in initiator tRNAMet
   enzyme: tRNA (guanine26-N2)-dimethyltransferase (EC 2.1.1.216)
   note: natural substrates, generic
   ids: BRENDA BS454483
612. S-adenosyl-L-methionine + cytidine32/guanosine34 in tRNALeu = S-adenosyl-L-homocysteine + 2'-O-methylcytidine32/2'-O methylguanosine34 in tRNALeu
   enzyme: tRNA (cytidine32/guanosine34-2'-O)-methyltransferase (EC 2.1.1.205)
   note: natural substrates, generic
   ids: BRENDA BS454520
613. S-adenosyl-L-methionine + cytidine32/guanosine34 in tRNAPhe = S-adenosyl-L-homocysteine + 2'-O-methylcytidine32/2'-O methylguanosine34 in tRNAPhe
   enzyme: tRNA (cytidine32/guanosine34-2'-O)-methyltransferase (EC 2.1.1.205)
   note: natural substrates, generic
   ids: BRENDA BS454521
614. S-adenosyl-L-methionine + cytidine32/guanosine34 in tRNATrp = S-adenosyl-L-homocysteine + 2'-O-methylcytidine32/2'-O methylguanosine34 in tRNATrp
   enzyme: tRNA (cytidine32/guanosine34-2'-O)-methyltransferase (EC 2.1.1.205)
   note: natural substrates, generic
   ids: BRENDA BS454522
615. S-adenosyl-L-methionine + guanine26 in elongator tRNAMet = S-adenosyl-L-homocysteine + 2'-O-methylguanine26 in elongator tRNAMet
   enzyme: tRNA (guanine26-N2)-dimethyltransferase (EC 2.1.1.216)
   note: natural substrates, generic, nucleotide
   ids: BRENDA BS454609
616. S-adenosyl-L-methionine + guanine26 in initiator tRNAMet = S-adenosyl-L-homocysteine + 2'-O-methylguanine26 in initiator tRNAMet
   enzyme: tRNA (guanine26-N2)-dimethyltransferase (EC 2.1.1.216)
   note: natural substrates, generic, nucleotide
   ids: BRENDA BS454610
617. S-adenosyl-L-methionine + cytidine34 in mitochondrial tRNA = S-adenosyl-L-homocysteine + 5-methylcytidine34 in mitochondrial tRNA
   enzyme: tRNA (cytosine34-C5)-methyltransferase (EC 2.1.1.203)
   note: natural substrates, generic
   ids: BRENDA BS454523
618. S-adenosyl-L-methionine + cytosine in tRNA precursor = S-adenosyl-L-homocysteine + 5-methylcytosine in tRNA precursor
   enzyme: multisite-specific tRNA:(cytosine-C5)-methyltransferase (EC 2.1.1.202)
   note: natural substrates, generic
   ids: BRENDA BS454524
619. S-adenosyl-L-methionine + cytosine15 in vtRNA1.3 = S-adenosyl-L-homocysteine + 5-methylcytosine15 in vtRNA1.3
   enzyme: multisite-specific tRNA:(cytosine-C5)-methyltransferase (EC 2.1.1.202)
   note: natural substrates, generic
   ids: BRENDA BS454525
620. S-adenosyl-L-methionine + cytosine27 in vtRNA1.2 = S-adenosyl-L-homocysteine + 5-methylcytosine27 in vtRNA1.2
   enzyme: multisite-specific tRNA:(cytosine-C5)-methyltransferase (EC 2.1.1.202)
   note: natural substrates, generic
   ids: BRENDA BS454526
621. S-adenosyl-L-methionine + cytosine27 in vtRNA1.3 = S-adenosyl-L-homocysteine + 5-methylcytosine27 in vtRNA1.3
   enzyme: multisite-specific tRNA:(cytosine-C5)-methyltransferase (EC 2.1.1.202)
   note: natural substrates, generic
   ids: BRENDA BS454527
622. S-adenosyl-L-methionine + cytosine34 in mitochondrial tRNAMet precursor = S-adenosyl-L-homocysteine + 5-methylcytosine34 in mitochondrial tRNAMet precursor
   enzyme: tRNA (cytosine34-C5)-methyltransferase (EC 2.1.1.203)
   note: natural substrates, generic
   ids: BRENDA BS454530
623. S-adenosyl-L-methionine + cytosine34 in mitochondrial tRNAMet(AUA) precursor = S-adenosyl-L-homocysteine + 5-methylcytosine34 in mitochondrial tRNAMet(AUA) precursor
   enzyme: tRNA (cytosine34-C5)-methyltransferase (EC 2.1.1.203)
   note: natural substrates, generic
   ids: BRENDA BS454531
624. S-adenosyl-L-methionine + cytosine34 in tRNALeu(CAG) precursor = S-adenosyl-L-homocysteine + 5-methylcytosine34 in tRNALeu(CAG) precursor
   enzyme: tRNA (cytosine34-C5)-methyltransferase (EC 2.1.1.203)
   note: natural substrates, generic
   ids: BRENDA BS454532
625. S-adenosyl-L-methionine + cytosine34 in tRNAPro(CGG) = S-adenosyl-L-homocysteine + 5-methylcytosine34 in tRNAPro(CGG)
   enzyme: multisite-specific tRNA:(cytosine-C5)-methyltransferase (EC 2.1.1.202)
   note: natural substrates, generic
   ids: BRENDA BS454533
626. S-adenosyl-L-methionine + cytosine38 in G34tRNAAsp = S-adenosyl-L-homocysteine + 5-methylcytosine38 in G34tRNAAsp
   enzyme: tRNA (cytosine38-C5)-methyltransferase (EC 2.1.1.204)
   note: natural substrates, generic
   ids: BRENDA BS454534
627. S-adenosyl-L-methionine + cytosine38 in Q34tRNAAsp = S-adenosyl-L-homocysteine + 5-methylcytosine38 in Q34tRNAAsp
   enzyme: tRNA (cytosine38-C5)-methyltransferase (EC 2.1.1.204)
   note: natural substrates, generic
   ids: BRENDA BS454535
628. S-adenosyl-L-methionine + cytosine48 in tRNAAla(AGC) = S-adenosyl-L-homocysteine + 5-methylcytosine48 in tRNAAla(AGC)
   enzyme: multisite-specific tRNA:(cytosine-C5)-methyltransferase (EC 2.1.1.202)
   note: natural substrates, generic
   ids: BRENDA BS454537
629. S-adenosyl-L-methionine + cytosine48 in tRNAAla(CGC) = S-adenosyl-L-homocysteine + 5-methylcytosine48 in tRNAAla(CGC)
   enzyme: multisite-specific tRNA:(cytosine-C5)-methyltransferase (EC 2.1.1.202)
   note: natural substrates, generic
   ids: BRENDA BS454538
630. S-adenosyl-L-methionine + cytosine48 in tRNAAla(UGC) = S-adenosyl-L-homocysteine + 5-methylcytosine48 in tRNAAla(UGC)
   enzyme: multisite-specific tRNA:(cytosine-C5)-methyltransferase (EC 2.1.1.202)
   note: natural substrates, generic
   ids: BRENDA BS454539
631. S-adenosyl-L-methionine + cytosine48 in tRNAAsp(GUC) = S-adenosyl-L-homocysteine + 5-methylcytosine48 in tRNAAsp(GUC)
   enzyme: multisite-specific tRNA:(cytosine-C5)-methyltransferase (EC 2.1.1.202)
   note: natural substrates, generic
   ids: BRENDA BS454540
632. S-adenosyl-L-methionine + cytosine48 in tRNAGln(CUG) = S-adenosyl-L-homocysteine + 5-methylcytosine48 in tRNAGln(CUG)
   enzyme: multisite-specific tRNA:(cytosine-C5)-methyltransferase (EC 2.1.1.202)
   note: natural substrates, generic
   ids: BRENDA BS454541
633. S-adenosyl-L-methionine + cytosine48 in tRNAGln(UUG) = S-adenosyl-L-homocysteine + 5-methylcytosine48 in tRNAGln(UUG)
   enzyme: multisite-specific tRNA:(cytosine-C5)-methyltransferase (EC 2.1.1.202)
   note: natural substrates, generic
   ids: BRENDA BS454542
634. S-adenosyl-L-methionine + cytosine48 in tRNAGlu(CUC) = S-adenosyl-L-homocysteine + 5-methylcytosine48 in tRNAGlu(CUC)
   enzyme: multisite-specific tRNA:(cytosine-C5)-methyltransferase (EC 2.1.1.202)
   note: natural substrates, generic
   ids: BRENDA BS454543
635. S-adenosyl-L-methionine + cytosine48 in tRNAGlu(UUC) = S-adenosyl-L-homocysteine + 5-methylcytosine48 in tRNAGlu(UUC)
   enzyme: multisite-specific tRNA:(cytosine-C5)-methyltransferase (EC 2.1.1.202)
   note: natural substrates, generic
   ids: BRENDA BS454544
636. S-adenosyl-L-methionine + cytosine48 in tRNAGly(CCC) = S-adenosyl-L-homocysteine + 5-methylcytosine48 in tRNAGly(CCC)
   enzyme: multisite-specific tRNA:(cytosine-C5)-methyltransferase (EC 2.1.1.202)
   note: natural substrates, generic
   ids: BRENDA BS454545
637. S-adenosyl-L-methionine + cytosine48 in tRNAGly(GCC) = S-adenosyl-L-homocysteine + 5-methylcytosine48 in tRNAGly(GCC)
   enzyme: multisite-specific tRNA:(cytosine-C5)-methyltransferase (EC 2.1.1.202)
   note: natural substrates, generic
   ids: BRENDA BS454546
638. S-adenosyl-L-methionine + cytosine48 in tRNAGly(UCC) = S-adenosyl-L-homocysteine + 5-methylcytosine48 in tRNAGly(UCC)
   enzyme: multisite-specific tRNA:(cytosine-C5)-methyltransferase (EC 2.1.1.202)
   note: natural substrates, generic
   ids: BRENDA BS454547
639. S-adenosyl-L-methionine + cytosine48 in tRNAHis(GUG) = S-adenosyl-L-homocysteine + 5-methylcytosine48 in tRNAHis(GUG)
   enzyme: multisite-specific tRNA:(cytosine-C5)-methyltransferase (EC 2.1.1.202)
   note: natural substrates, generic
   ids: BRENDA BS454548
640. S-adenosyl-L-methionine + cytosine48 in tRNAIle(AAU) = S-adenosyl-L-homocysteine + 5-methylcytosine48 in tRNAIle(AAU)
   enzyme: multisite-specific tRNA:(cytosine-C5)-methyltransferase (EC 2.1.1.202)
   note: natural substrates, generic
   ids: BRENDA BS454549
641. S-adenosyl-L-methionine + cytosine48 in tRNALeu(AAG) = S-adenosyl-L-homocysteine + 5-methylcytosine48 in tRNALeu(AAG)
   enzyme: multisite-specific tRNA:(cytosine-C5)-methyltransferase (EC 2.1.1.202)
   note: natural substrates, generic
   ids: BRENDA BS454550
642. S-adenosyl-L-methionine + cytosine48 in tRNALeu(CAA) = S-adenosyl-L-homocysteine + 5-methylcytosine48 in tRNALeu(CAA)
   enzyme: multisite-specific tRNA:(cytosine-C5)-methyltransferase (EC 2.1.1.202)
   note: natural substrates, generic
   ids: BRENDA BS454552
643. S-adenosyl-L-methionine + cytosine48 in tRNALeu(CAA) precursor = S-adenosyl-L-homocysteine + 5-methylcytosine48 in tRNALeu(CAA) precursor
   enzyme: multisite-specific tRNA:(cytosine-C5)-methyltransferase (EC 2.1.1.202)
   note: natural substrates, generic
   ids: BRENDA BS454551
644. S-adenosyl-L-methionine + cytosine48 in tRNALeu(CAG) = S-adenosyl-L-homocysteine + 5-methylcytosine48 in tRNALeu(CAG)
   enzyme: multisite-specific tRNA:(cytosine-C5)-methyltransferase (EC 2.1.1.202)
   note: natural substrates, generic
   ids: BRENDA BS454553
645. S-adenosyl-L-methionine + cytosine48 in tRNALeu(UAA) = S-adenosyl-L-homocysteine + 5-methylcytosine48 in tRNALeu(UAA)
   enzyme: multisite-specific tRNA:(cytosine-C5)-methyltransferase (EC 2.1.1.202)
   note: natural substrates, generic
   ids: BRENDA BS454554
646. S-adenosyl-L-methionine + cytosine48 in tRNALeu(UAG) = S-adenosyl-L-homocysteine + 5-methylcytosine48 in tRNALeu(UAG)
   enzyme: multisite-specific tRNA:(cytosine-C5)-methyltransferase (EC 2.1.1.202)
   note: natural substrates, generic
   ids: BRENDA BS454555
647. S-adenosyl-L-methionine + cytosine48 in tRNALys(CUU) = S-adenosyl-L-homocysteine + 5-methylcytosine48 in tRNALys(CUU)
   enzyme: multisite-specific tRNA:(cytosine-C5)-methyltransferase (EC 2.1.1.202)
   note: natural substrates, generic
   ids: BRENDA BS454556
648. S-adenosyl-L-methionine + cytosine48 in tRNALys(UUU) = S-adenosyl-L-homocysteine + 5-methylcytosine48 in tRNALys(UUU)
   enzyme: multisite-specific tRNA:(cytosine-C5)-methyltransferase (EC 2.1.1.202)
   note: natural substrates, generic
   ids: BRENDA BS454557
649. S-adenosyl-L-methionine + cytosine48 in tRNAMet(CAU) = S-adenosyl-L-homocysteine + 5-methylcytosine48 in tRNAMet(CAU)
   enzyme: multisite-specific tRNA:(cytosine-C5)-methyltransferase (EC 2.1.1.202)
   note: natural substrates, generic
   ids: BRENDA BS454558
650. S-adenosyl-L-methionine + cytosine48 in tRNAPhe(GAA) = S-adenosyl-L-homocysteine + 5-methylcytosine48 in tRNAPhe(GAA)
   enzyme: multisite-specific tRNA:(cytosine-C5)-methyltransferase (EC 2.1.1.202)
   note: natural substrates, generic
   ids: BRENDA BS454559
651. S-adenosyl-L-methionine + cytosine4( in tRNAPro(AGG) = S-adenosyl-L-homocysteine + 5-methylcytosine48 in tRNAPro(AGG)
   enzyme: multisite-specific tRNA:(cytosine-C5)-methyltransferase (EC 2.1.1.202)
   note: natural substrates, generic
   ids: BRENDA BS454536
652. S-adenosyl-L-methionine + cytosine48 in tRNAPro(CGG) = S-adenosyl-L-homocysteine + 5-methylcytosine48 in tRNAPro(CGG)
   enzyme: multisite-specific tRNA:(cytosine-C5)-methyltransferase (EC 2.1.1.202)
   note: natural substrates, generic
   ids: BRENDA BS454560
653. S-adenosyl-L-methionine + cytosine48 in tRNAPro(UGG) = S-adenosyl-L-homocysteine + 5-methylcytosine48 in tRNAPro(UGG)
   enzyme: multisite-specific tRNA:(cytosine-C5)-methyltransferase (EC 2.1.1.202)
   note: natural substrates, generic
   ids: BRENDA BS454561
654. S-adenosyl-L-methionine + cytosine48 in tRNASer(AGA) = S-adenosyl-L-homocysteine + 5-methylcytosine48 in tRNASer(AGA)
   enzyme: multisite-specific tRNA:(cytosine-C5)-methyltransferase (EC 2.1.1.202)
   note: natural substrates, generic
   ids: BRENDA BS454562
655. S-adenosyl-L-methionine + cytosine48 in tRNASer(CGA) = S-adenosyl-L-homocysteine + 5-methylcytosine48 in tRNASer(CGA)
   enzyme: multisite-specific tRNA:(cytosine-C5)-methyltransferase (EC 2.1.1.202)
   note: natural substrates, generic
   ids: BRENDA BS454563
656. S-adenosyl-L-methionine + cytosine48 in tRNASer(GCU) = S-adenosyl-L-homocysteine + 5-methylcytosine48 in tRNASer(GCU)
   enzyme: multisite-specific tRNA:(cytosine-C5)-methyltransferase (EC 2.1.1.202)
   note: natural substrates, generic
   ids: BRENDA BS454564
657. S-adenosyl-L-methionine + cytosine48 in tRNASer(UGA) = S-adenosyl-L-homocysteine + 5-methylcytosine48 in tRNASer(UGA)
   enzyme: multisite-specific tRNA:(cytosine-C5)-methyltransferase (EC 2.1.1.202)
   note: natural substrates, generic
   ids: BRENDA BS454565